Seborrheic keratosis
KEGG disease H02921
Category: Neoplasm

Seborrheic keratosis is one of the most common benign epidermal tumors that associates with increased age. The lesions manifest clinically as acquired, well-demarcated brownish papules or plaques with a verrucous surface that predominantly localize at areas of the head, neck and trunk. Seborrheic keratoses harbor multiple somatic alterations. Despite the lack of malignant potential, most of the lesions carry at least one mutation in a well-characterized oncogene. It has been reported that oncogenic PIK3CA mutations occur in epidermal nevi and seborrheic keratoses.

Genes
- PIK3CA (phosphatidylinositol-4,5-bisphosphate 3-kinase catalytic subunit alpha)

Classification
- Human diseases in ICD-11 classification > 02 Neoplasms > Benign neoplasms, except of lymphoid, haematopoietic, central nervous system or related tissues > Benign non-mesenchymal neoplasms > Benign cutaneous neoplasms > 2F21  Benign keratinocytic acanthomas

Cross-references
- ICD-11: 2F21.0
- MeSH: D017492
- OMIM: 182000

References
- Hafner C et al. Oncogenic PIK3CA mutations occur in epidermal nevi and seborrheic keratoses with a characteristic mutation pattern. Proc Natl Acad Sci U S A 104:13450-4 (2007) doi:10.1073/pnas.0705218104
- Heidenreich B et al. Genetic alterations in seborrheic keratoses. Oncotarget 8:36639-36649 (2017) doi:10.18632/oncotarget.16698
